AMP biosynthesis via salvage pathway in Natronomonas pharaonis (strain ATCC 35678 / DSM 2160 / CIP 103997 / JCM 8858 / NBRC 14720 / NCIMB 2260 / Gabara) (Halobacterium pharaonis)

Class: Purine metabolism

Sub-pathway: AMP from ADP
Step 1 of 1: Adenylate kinase, gene adk1 (NP_4910A), UniProt Q3IMW0, EC 2.7.4.3
  AMP + ATP = 2 ADP [RHEA:12973]
  Location: Cytoplasm
  Evidence for the pathway: by sequence model
